Participants:
- an N-(fatty acyl)-L-asparagine [N-(fatty acyl)-L-asparagine(1−)]: CHEBI:149735; formula C5H6N2O4R, charge -1; SMILES *C(=O)N[C@@H](CC(N)=O)C(=O)[O-]
- H2O [water]: CHEBI:15377; formula H2O, charge 0; SMILES O
- L-asparagine [L-asparagine zwitterion]: CHEBI:58048; formula C4H8N2O3, charge 0; SMILES NC(=O)C[C@H]([NH3+])C(=O)[O-]
- a fatty acid [fatty acid anion]: CHEBI:28868; formula CO2R, charge -1; SMILES *C(=O)[O-]
Reaction SMILES (left to right): *C(=O)N[C@@]([H])(CC(N)=O)C(=O)[O-].[H]O[H]>>NC(=O)C[C@H]([NH3+])C(=O)[O-].*C(=O)[O-]
Status: approved, chemically balanced.

Literature: PMID:32271712

These participants make up RHEA:64140: an N-(fatty acyl)-L-asparagine + H2O = L-asparagine + a fatty acid
Gene Ontology function: GO:0004046 aminoacylase activity
Specific form of: an N-fatty-acyl-L-alpha-amino acid + H2O = an L-alpha-amino acid + a fatty acid (RHEA:52628)
General form of 1 reaction(s):
- N-(9Z-octadecenoyl)-L-asparagine + H2O = L-asparagine + (9Z)-octadecenoate (RHEA:64136)
